NAD(+) biosynthesis in Streptomyces coelicolor (strain ATCC BAA-471 / A3(2) / M145)

Class: Cofactor biosynthesis

Sub-pathway: deamido-NAD(+) from nicotinate D-ribonucleotide
Step 1 of 1: Probable nicotinate-nucleotide adenylyltransferase, gene nadD (SCO2579), UniProt Q9RDK7, EC 2.7.7.18
  nicotinate beta-D-ribonucleotide + ATP + H(+) = deamido-NAD(+) + diphosphate [RHEA:22860]

Sub-pathway: NAD(+) from deamido-NAD(+) (ammonia route)
Step 1 of 1: NH(3)-dependent NAD(+) synthetase, gene nadE (SCO0506), UniProt Q9RJM5, EC 6.3.1.5
  deamido-NAD(+) + NH4(+) + ATP = AMP + diphosphate + NAD(+) + H(+) [RHEA:21188]
  Evidence for the pathway: by sequence model

Sub-pathway: iminoaspartate from L-aspartate (oxidase route)
Step 1 of 1: L-aspartate oxidase, gene nadB (SCO3382), UniProt Q9X8N8, EC 1.4.3.16
  L-aspartate + O2 => iminosuccinate + H2O2 [RHEA:25876]
  Cofactors: FAD
  Location: Cytoplasm
  Evidence for the pathway: by similarity

Sub-pathway: quinolinate from iminoaspartate
Step 1 of 1: Quinolinate synthase, gene nadA (SCO2162), UniProt Q9F364, EC 2.5.1.72
  iminosuccinate + dihydroxyacetone phosphate => quinolinate + phosphate + 2 H2O + H(+) [RHEA:25888]
  Cofactors: [4Fe-4S] cluster
  Location: Cytoplasm
  Evidence for the pathway: by sequence model
